MUL1
Organism: Homo sapiens
Identifier: Q969V5
Protein name: Mitochondrial ubiquitin ligase activator of NFKB 1

Regulation collected from pathway and interaction resources:
1. BIRC6+RPS27A complex activates MUL1 [SIGNOR; PMID 34199813]
2. BIRC6+UBA52 complex activates MUL1 [SIGNOR; PMID 34199813]
3. BIRC6+UBB complex activates MUL1 [SIGNOR; PMID 34199813]
4. BIRC6+UBC complex activates MUL1 [SIGNOR; PMID 34199813]
5. RPS27A+UBE2A complex activates MUL1 [SIGNOR; PMID 34199813]
6. RPS27A+UBE2B complex activates MUL1 [SIGNOR; PMID 34199813]
7. RPS27A+UBE2C complex activates MUL1 [SIGNOR; PMID 34199813]
8. RPS27A+UBE2D1 complex activates MUL1 [SIGNOR; PMID 34199813]
9. RPS27A+UBE2D2 complex activates MUL1 [SIGNOR; PMID 34199813]
10. RPS27A+UBE2D3 complex activates MUL1 [SIGNOR; PMID 34199813]
11. RPS27A+UBE2D4 complex activates MUL1 [SIGNOR; PMID 34199813]
12. RPS27A+UBE2E1 complex activates MUL1 [SIGNOR; PMID 34199813]
13. RPS27A+UBE2E2 complex activates MUL1 [SIGNOR; PMID 34199813]
14. RPS27A+UBE2E3 complex activates MUL1 [SIGNOR; PMID 34199813]
15. RPS27A+UBE2G1 complex activates MUL1 [SIGNOR; PMID 34199813]
16. RPS27A+UBE2G2 complex activates MUL1 [SIGNOR; PMID 34199813]
17. RPS27A+UBE2H complex activates MUL1 [SIGNOR; PMID 34199813]
18. RPS27A+UBE2I complex activates MUL1 [SIGNOR; PMID 34199813]
19. RPS27A+UBE2J1 complex activates MUL1 [SIGNOR; PMID 34199813]
20. RPS27A+UBE2J2 complex activates MUL1 [SIGNOR; PMID 34199813]
21. RPS27A+UBE2K complex activates MUL1 [SIGNOR; PMID 34199813]
22. RPS27A+UBE2L3 complex activates MUL1 [SIGNOR; PMID 34199813]
23. RPS27A+UBE2L5 complex activates MUL1 [SIGNOR; PMID 34199813]
24. RPS27A+UBE2L6 complex activates MUL1 [SIGNOR; PMID 34199813]
25. RPS27A+UBE2M complex activates MUL1 [SIGNOR; PMID 34199813]
26. RPS27A+UBE2N complex activates MUL1 [SIGNOR; PMID 34199813]
27. RPS27A+UBE2NL complex activates MUL1 [SIGNOR; PMID 34199813]
28. RPS27A+UBE2Q1 complex activates MUL1 [SIGNOR; PMID 34199813]
29. RPS27A+UBE2Q2 complex activates MUL1 [SIGNOR; PMID 34199813]
30. RPS27A+UBE2R2 complex activates MUL1 [SIGNOR; PMID 34199813]
31. RPS27A+UBE2S complex activates MUL1 [SIGNOR; PMID 34199813]
32. RPS27A+UBE2T complex activates MUL1 [SIGNOR; PMID 34199813]
33. RPS27A+UBE2U complex activates MUL1 [SIGNOR; PMID 34199813]
34. RPS27A+UBE2V1 complex activates MUL1 [SIGNOR; PMID 34199813]
35. RPS27A+UBE2V2 complex activates MUL1 [SIGNOR; PMID 34199813]
36. RPS27A+UBE2W complex activates MUL1 [SIGNOR; PMID 34199813]
37. RPS27A+UBE2Z complex activates MUL1 [SIGNOR; PMID 34199813]
38. UBA52+UBE2A complex activates MUL1 [SIGNOR; PMID 34199813]
39. UBA52+UBE2B complex activates MUL1 [SIGNOR; PMID 34199813]
40. UBA52+UBE2C complex activates MUL1 [SIGNOR; PMID 34199813]
41. UBA52+UBE2D1 complex activates MUL1 [SIGNOR; PMID 34199813]
42. UBA52+UBE2D2 complex activates MUL1 [SIGNOR; PMID 34199813]
43. UBA52+UBE2D3 complex activates MUL1 [SIGNOR; PMID 34199813]
44. UBA52+UBE2D4 complex activates MUL1 [SIGNOR; PMID 34199813]
45. UBA52+UBE2E1 complex activates MUL1 [SIGNOR; PMID 34199813]
46. UBA52+UBE2E2 complex activates MUL1 [SIGNOR; PMID 34199813]
47. UBA52+UBE2E3 complex activates MUL1 [SIGNOR; PMID 34199813]
48. UBA52+UBE2G1 complex activates MUL1 [SIGNOR; PMID 34199813]
49. UBA52+UBE2G2 complex activates MUL1 [SIGNOR; PMID 34199813]
50. UBA52+UBE2H complex activates MUL1 [SIGNOR; PMID 34199813]
51. UBA52+UBE2I complex activates MUL1 [SIGNOR; PMID 34199813]
52. UBA52+UBE2J1 complex activates MUL1 [SIGNOR; PMID 34199813]
53. UBA52+UBE2J2 complex activates MUL1 [SIGNOR; PMID 34199813]
54. UBA52+UBE2K complex activates MUL1 [SIGNOR; PMID 34199813]
55. UBA52+UBE2L3 complex activates MUL1 [SIGNOR; PMID 34199813]
56. UBA52+UBE2L5 complex activates MUL1 [SIGNOR; PMID 34199813]
57. UBA52+UBE2L6 complex activates MUL1 [SIGNOR; PMID 34199813]
58. UBA52+UBE2M complex activates MUL1 [SIGNOR; PMID 34199813]
59. UBA52+UBE2N complex activates MUL1 [SIGNOR; PMID 34199813]
60. UBA52+UBE2NL complex activates MUL1 [SIGNOR; PMID 34199813]
61. UBA52+UBE2Q1 complex activates MUL1 [SIGNOR; PMID 34199813]
62. UBA52+UBE2Q2 complex activates MUL1 [SIGNOR; PMID 34199813]
63. UBA52+UBE2R2 complex activates MUL1 [SIGNOR; PMID 34199813]
64. UBA52+UBE2S complex activates MUL1 [SIGNOR; PMID 34199813]
65. UBA52+UBE2T complex activates MUL1 [SIGNOR; PMID 34199813]
66. UBA52+UBE2U complex activates MUL1 [SIGNOR; PMID 34199813]
67. UBA52+UBE2V1 complex activates MUL1 [SIGNOR; PMID 34199813]
68. UBA52+UBE2V2 complex activates MUL1 [SIGNOR; PMID 34199813]
69. UBA52+UBE2W complex activates MUL1 [SIGNOR; PMID 34199813]
70. UBA52+UBE2Z complex activates MUL1 [SIGNOR; PMID 34199813]
71. UBB+UBE2A complex activates MUL1 [SIGNOR; PMID 34199813]
72. UBB+UBE2B complex activates MUL1 [SIGNOR; PMID 34199813]
73. UBB+UBE2C complex activates MUL1 [SIGNOR; PMID 34199813]
74. UBB+UBE2D1 complex activates MUL1 [SIGNOR; PMID 34199813]
75. UBB+UBE2D2 complex activates MUL1 [SIGNOR; PMID 34199813]
76. UBB+UBE2D3 complex activates MUL1 [SIGNOR; PMID 34199813]
77. UBB+UBE2D4 complex activates MUL1 [SIGNOR; PMID 34199813]
78. UBB+UBE2E1 complex activates MUL1 [SIGNOR; PMID 34199813]
79. UBB+UBE2E2 complex activates MUL1 [SIGNOR; PMID 34199813]
80. UBB+UBE2E3 complex activates MUL1 [SIGNOR; PMID 34199813]
81. UBB+UBE2G1 complex activates MUL1 [SIGNOR; PMID 34199813]
82. UBB+UBE2G2 complex activates MUL1 [SIGNOR; PMID 34199813]
83. UBB+UBE2H complex activates MUL1 [SIGNOR; PMID 34199813]
84. UBB+UBE2I complex activates MUL1 [SIGNOR; PMID 34199813]
85. UBB+UBE2J1 complex activates MUL1 [SIGNOR; PMID 34199813]
86. UBB+UBE2J2 complex activates MUL1 [SIGNOR; PMID 34199813]
87. UBB+UBE2K complex activates MUL1 [SIGNOR; PMID 34199813]
88. UBB+UBE2L3 complex activates MUL1 [SIGNOR; PMID 34199813]
89. UBB+UBE2L5 complex activates MUL1 [SIGNOR; PMID 34199813]
90. UBB+UBE2L6 complex activates MUL1 [SIGNOR; PMID 34199813]
91. UBB+UBE2M complex activates MUL1 [SIGNOR; PMID 34199813]
92. UBB+UBE2N complex activates MUL1 [SIGNOR; PMID 34199813]
93. UBB+UBE2NL complex activates MUL1 [SIGNOR; PMID 34199813]
94. UBB+UBE2Q1 complex activates MUL1 [SIGNOR; PMID 34199813]
95. UBB+UBE2Q2 complex activates MUL1 [SIGNOR; PMID 34199813]
96. UBB+UBE2R2 complex activates MUL1 [SIGNOR; PMID 34199813]
97. UBB+UBE2S complex activates MUL1 [SIGNOR; PMID 34199813]
98. UBB+UBE2T complex activates MUL1 [SIGNOR; PMID 34199813]
99. UBB+UBE2U complex activates MUL1 [SIGNOR; PMID 34199813]
100. UBB+UBE2V1 complex activates MUL1 [SIGNOR; PMID 34199813]
101. UBB+UBE2V2 complex activates MUL1 [SIGNOR; PMID 34199813]
102. UBB+UBE2W complex activates MUL1 [SIGNOR; PMID 34199813]
103. UBB+UBE2Z complex activates MUL1 [SIGNOR; PMID 34199813]
104. UBC+UBE2A complex activates MUL1 [SIGNOR; PMID 34199813]
105. UBC+UBE2B complex activates MUL1 [SIGNOR; PMID 34199813]
106. UBC+UBE2C complex activates MUL1 [SIGNOR; PMID 34199813]
107. UBC+UBE2D1 complex activates MUL1 [SIGNOR; PMID 34199813]
108. UBC+UBE2D2 complex activates MUL1 [SIGNOR; PMID 34199813]
109. UBC+UBE2D3 complex activates MUL1 [SIGNOR; PMID 34199813]
110. UBC+UBE2D4 complex activates MUL1 [SIGNOR; PMID 34199813]
111. UBC+UBE2E1 complex activates MUL1 [SIGNOR; PMID 34199813]
112. UBC+UBE2E2 complex activates MUL1 [SIGNOR; PMID 34199813]
113. UBC+UBE2E3 complex activates MUL1 [SIGNOR; PMID 34199813]
114. UBC+UBE2G1 complex activates MUL1 [SIGNOR; PMID 34199813]
115. UBC+UBE2G2 complex activates MUL1 [SIGNOR; PMID 34199813]
116. UBC+UBE2H complex activates MUL1 [SIGNOR; PMID 34199813]
117. UBC+UBE2I complex activates MUL1 [SIGNOR; PMID 34199813]
118. UBC+UBE2J1 complex activates MUL1 [SIGNOR; PMID 34199813]
119. UBC+UBE2J2 complex activates MUL1 [SIGNOR; PMID 34199813]
120. UBC+UBE2K complex activates MUL1 [SIGNOR; PMID 34199813]
121. UBC+UBE2L3 complex activates MUL1 [SIGNOR; PMID 34199813]
122. UBC+UBE2L5 complex activates MUL1 [SIGNOR; PMID 34199813]
123. UBC+UBE2L6 complex activates MUL1 [SIGNOR; PMID 34199813]
124. UBC+UBE2M complex activates MUL1 [SIGNOR; PMID 34199813]
125. UBC+UBE2N complex activates MUL1 [SIGNOR; PMID 34199813]
126. UBC+UBE2NL complex activates MUL1 [SIGNOR; PMID 34199813]
127. UBC+UBE2Q1 complex activates MUL1 [SIGNOR; PMID 34199813]
128. UBC+UBE2Q2 complex activates MUL1 [SIGNOR; PMID 34199813]
129. UBC+UBE2R2 complex activates MUL1 [SIGNOR; PMID 34199813]
130. UBC+UBE2S complex activates MUL1 [SIGNOR; PMID 34199813]
131. UBC+UBE2T complex activates MUL1 [SIGNOR; PMID 34199813]
132. UBC+UBE2U complex activates MUL1 [SIGNOR; PMID 34199813]
133. UBC+UBE2V1 complex activates MUL1 [SIGNOR; PMID 34199813]
134. UBC+UBE2V2 complex activates MUL1 [SIGNOR; PMID 34199813]
135. UBC+UBE2W complex activates MUL1 [SIGNOR; PMID 34199813]
136. UBC+UBE2Z complex activates MUL1 [SIGNOR; PMID 34199813]
137. AR (Androgen receptor) regulates transcription of MUL1 [HTRIdb; PMID 20610535]
138. hsa-miR-135b-5p targets the mRNA of MUL1 [miRTarBase; PMID 34140641]
139. Binding partners, no direction known: APPBP2 [HPRD, HuRI, IntAct, SPIKE; PMID 16189514, 19060904, 32296183, 17145710]; UBE2D1 [HINT, Lit-BM-17, SPIKE; PMID 21597459, 26018823, 28763789, 31929179, 19690564]; UBE2D2 [BioGRID, HINT, Lit-BM-17, SPIKE; PMID 19407830, 18213395, 28763789, 31929179, 35048531, 19690564]; UBE2D3 [HINT, Lit-BM-17, SPIKE; PMID 21597459, 28763789, 31929179, 19690564]; UBE2D4 [HINT, SPIKE; PMID 28763789, 19690564]; UBE2E1 [HINT, SPIKE; PMID 28763789, 19690564]; UBE2E3 [BioGRID, HINT, Lit-BM-17, SPIKE; PMID 32005965, 25224329, 19690564]

Intercellular roles and location: intracellular, transmembrane, transmembrane predicted